Pathway figure: Transmethylation pathway
Paper: Inborn Errors of Purine Salvage and Catabolism. Marcella Camici, et al. Metabolites. 2023 Jul;13(7). PMC10383617, F4
Automatic matches of the figure's words to Homo sapiens gene names (unchecked): ETV3, ADO, APRT, MFAP1, ADK, AHCY, ACSM3, ATP8A2

Caption: Transmethylation pathway. S-Adenosylhomocysteine hydrolase (SAHH) catalyzes the reversible reaction which converts S-adenosylhomocysteine (SAH) to homocysteine and adenosine (Ado). Ado can be phosphorylated to AMP by adenosine kinase (ADK). Methionine synthase (MetS) converts homocysteine into methionine. Methionine adenosyl transferase (MetAT) catalyzes the formation of S-adenosylmethionine (SAM). SAM is the donor of the methyl group in the transmethylation reactions catalyzed by methyltransferases (MethylT). X: acceptor of the methyl group. SAH is an inhibitor of MethylT (dashed line). THF: tetrahydrofolate; PPi: inorganic pyrophosphate; Pi: inorganic phosphate
